Target: OLA1
Organism: Homo sapiens
Identifier: Q9NTK5
Protein name: Obg-like ATPase 1

Regulation collected from pathway and interaction resources:
- MYC (Myc proto-oncogene protein) activates OLA1 [SPIKE; PMID 17093053]
- AR (Androgen receptor) regulates transcription of OLA1 [HTRIdb; PMID 20610535]
- Binding partners, no direction known: ASCC2 [HPRD, SPIKE; PMID 16169070, 17145710]; PRMT5 [HPRD, SPIKE; PMID 16169070, 17145710]

Intercellular roles and location: ecm, extracellular, intracellular